A KEGG ortholog group

[Pathways]
  Notch signaling pathway (map04330)

This ortholog is hairless.
KEGG ortholog K06064
Symbol: HAIRLESS

[Genes in model organisms]
  Drosophila melanogaster (fruit fly): H

[References]
  Bang AG and Posakony JW. The Drosophila gene Hairless encodes a novel basic protein that controls alternative cell fates in adult sensory organ development. Genes Dev 6:1752-69 (1992) PMID:1516831
